A human disease entry

## Genes
- DLD (dihydrolipoamide dehydrogenase)

## Pathways
- Valine, leucine and isoleucine degradation (hsa00280)

## Networks
- Valine, leucine and isoleucine degradation (nt06024)
- Citrate cycle and pyruvate metabolism (nt06031)
- Lipoic acid metabolism (nt06032)

Name of this disease: Dihydrolipoamide dehydrogenase deficiency
KEGG disease H02000
Also called: E3 deficiency; Maple syrup urine disease type III
Category: Inherited metabolic disorder

Dihydrolipoamide dehydrogenase (DLD) deficiency, also known as maple syrup urine disease type III, is a rare autosomal recessive disorder. DLD functions as the E3 subunit of three mitochondrial enzyme complexes: branched chain alpha-ketoacid dehydrogenase, alpha-ketoglutarate dehydrogenase, and pyruvate dehydrogenase. DLD deficiency variably presents with either a severe neonatal encephalopathic phenotype or a primarily hepatic phenotype.

## Parent group
- Pyruvate dehydrogenase complex deficiency
- Maple syrup urine disease
- Alpha-ketoglutarate dehydrogenase complex deficiency
- Diseases of the tricarboxylic acid cycle
- Mitochondrial disease

## Classification
- Human diseases in ICD-11 classification > 05 Endocrine, nutritional or metabolic diseases > Metabolic disorders > Inborn errors of metabolism > 5C53  Inborn errors of energy metabolism
- Pathway-based classification of diseases > Carbohydrate metabolism > nt06031  Citrate cycle and pyruvate metabolism
- Pathway-based classification of diseases > Amino acid metabolism > nt06024  Valine, leucine and isoleucine degradation
- Pathway-based classification of diseases > Cofactor/vitamin metabolism > nt06032  Lipoic acid metabolism

## Cross-references
- ICD-11: 5C53.02
- MeSH: C573012
- OMIM: 246900

## References
- Quinonez SC et al. Newborn screening for dihydrolipoamide dehydrogenase deficiency: Citrulline as a useful analyte. Mol Genet Metab Rep 1:345-349 (2014) doi:10.1016/j.ymgmr.2014.07.007
- Odievre MH et al. A novel mutation in the dihydrolipoamide dehydrogenase E3 subunit gene (DLD) resulting in an atypical form of alpha-ketoglutarate dehydrogenase deficiency. Hum Mutat 25:323-4 (2005) doi:10.1002/humu.9319
